MNXR132551: arachidonate 5-lipoxygenase

Reaction: 5-Hydroperoxy-6,8,11,14,17-eicosapentaenoate (MNXM166553) = (5Z,8Z,11Z,14Z,17Z)-eicosapentaenoate (MNXM727959) + O2 (MNXM735438)
Not balanced or not checked.
Compounds:
- 5-Hydroperoxy-6,8,11,14,17-eicosapentaenoate (MNXM166553; sabiorkM:29749)
- (5Z,8Z,11Z,14Z,17Z)-eicosapentaenoate (MNXM727959; chebi:58562), C20H29O2, charge -1, SMILES CC/C=C\C/C=C\C/C=C\C/C=C\C/C=C\CCCC(=O)[O-]
- O2 (MNXM735438; chebi:15379), O2, charge 0, SMILES O=O
EC numbers: 1.13.11.34 (arachidonate 5-lipoxygenase)

The same reaction in each source database:
- SABIO-RK 14024: O2 + Eicosapentaenoic acid = 5-Hydroperoxy-6,8,11,14,17-eicosapentaenoate
